Pathway figure: Trinucleotide expansion in disease: why is there a length threshold?
Paper: Trinucleotide expansion in disease: why is there a length threshold?. Do-Yup Lee, et al. Curr Opin Genet Dev. ;0:131-140. PMC4252851, F4

Caption: (A) α-ketoglutarate (α KG) is a critical co-factor for the Ten-eleven translocation dioxygenase (TET) which oxidizes 5-methylcytosine. TET regulates both DNA and histone methylation, and EGLN1 gene product, hypoxia-inducible factor prolyl hydroxylase 2 (HIF-PH2), or prolyl hydroxylase domain-containing protein 2 (PHD2), is an enzyme encoded by the EGLN1 gene. It is also known as Egl nine homolog 1.The EGLN1 gene is responsible for ubiquitin-proteasome degradation pathway by hydroxylation of proline-564 and proline-402 by PHD2. (B) The methylation cycle regulated by TET. The action of DNA demethytransferases (DNMTs) converts cytosine (C) for 5’ methyl cytosine. The TET enzymes oxidize 5’ methyC to 5’-hydroxylmethyC and 5’formylC. The 5’-hydroxylmethyC is removed by the BER enzyme, TDG, to restore C, which is subsequently methylated. 5’formylC is caboxylated by an unknown enzyme to restore C, which is subsequently methylated. Success of this cycle maintains a balance of methylation in the genome. The dotted line indicates the removal of 5-hydrolymethylcytosine and restoration to cytosine to re-set the cycle.
